Koduru2022 - Lactobacillus casei subsp. casei ATCC 393 (BioModels MODEL2210190001): Transport reactions (part 2 of 2)
Organism: Lacticaseibacillus casei
165 reactions and 142 genes.

83. para aminobenzoic acid transport (PABAt)
   4-Aminobenzoate [extracellular] <-> 4-Aminobenzoate [cytoplasm]

84. pyridoxin transport via proton symport (PDXt2)
   H+ [extracellular] + Pyridoxine [extracellular] -> H+ [cytoplasm] + Pyridoxine [cytoplasm]

85. Phenol transport (PHENt)
   Phenol [cytoplasm] <-> Phenol [extracellular]

86. L-phenylalanine transport in/out via proton symport (PHEt6)
   H+ [extracellular] + L-Phenylalanine [extracellular] <-> H+ [cytoplasm] + L-Phenylalanine [cytoplasm]

87. phenyl lactate diffusion (PHLACt)
   Phenyl lactate [cytoplasm] -> Phenyl lactate [extracellular]

88. phosphate transport via ABC system (PIabc), EC 3.6.3.27
   ATP [cytoplasm] + H2O [cytoplasm] + Phosphate [extracellular] -> ADP [cytoplasm] + H+ [cytoplasm] + 2 Phosphate [cytoplasm]
   Genes: COBRAProtein463 and COBRAProtein464 and COBRAProtein465 and COBRAProtein466 and COBRAProtein467 and COBRAProtein468

89. phosphate transport in/out via proton symporter (PIt6)
   H+ [extracellular] + Phosphate [extracellular] -> H+ [cytoplasm] + Phosphate [cytoplasm]

90. Pantothenate reversible transport via proton symport (PNTOt2)
   H+ [extracellular] + (R)-Pantothenate [extracellular] <-> H+ [cytoplasm] + (R)-Pantothenate [cytoplasm]

91. diphosphate transport in via ABC system (PPIabc)
   ATP [cytoplasm] + H2O [cytoplasm] + Diphosphate [extracellular] -> ADP [cytoplasm] + H+ [cytoplasm] + Phosphate [cytoplasm] + Diphosphate [cytoplasm]
   Genes: COBRAProtein463 and COBRAProtein464 and COBRAProtein465 and COBRAProtein466 and COBRAProtein467 and COBRAProtein468

92. L-proline transport in via proton symport (PROt6)
   H+ [extracellular] + L-Proline [extracellular] <-> H+ [cytoplasm] + L-Proline [cytoplasm]

93. putrescine transport via ABC system (PTRCabc), EC 3.6.3.31
   ATP [cytoplasm] + H2O [cytoplasm] + Putrescine [extracellular] -> ADP [cytoplasm] + H+ [cytoplasm] + Phosphate [cytoplasm] + Putrescine [cytoplasm]
   Genes: COBRAProtein499 and COBRAProtein500 and COBRAProtein501 and COBRAProtein502

94. pyridoxamine transport (PYDAMt)
   H+ [extracellular] + Pyridoxamine [extracellular] <-> H+ [cytoplasm] + Pyridoxamine [cytoplasm]

95. riboflavin transport in via proton symport (RIBFLVt2)
   H+ [extracellular] + Riboflavin [extracellular] -> H+ [cytoplasm] + Riboflavin [cytoplasm]

96. ribose transport in via proton symporter (RIBt2)
   H+ [extracellular] + D-Ribose [extracellular] -> H+ [cytoplasm] + D-Ribose [cytoplasm]

97. L-rhamnose transport via proton symport (RMNtpp)
   H+ [extracellular] + L-Rhamnose [extracellular] -> H+ [cytoplasm] + L-Rhamnose [cytoplasm]

98. D-sorbitol transport via PEP:Pyr PTS (SBTpts), EC 2.7.1.69
   Phosphoenolpyruvate [cytoplasm] + D-Sorbitol [extracellular] -> Pyruvate [cytoplasm] + D-Sorbitol 6-phosphate [cytoplasm]
   Genes: COBRAProtein521 and COBRAProtein50 and COBRAProtein49

99. D serine transport inout via proton symport (SER_Dt6)
   H+ [extracellular] + D-Serine [extracellular] <-> H+ [cytoplasm] + D-Serine [cytoplasm]
   Genes: COBRAProtein318

100. L-serine transport in/out via proton symport (SERt6)
   H+ [extracellular] + L-Serine [extracellular] <-> H+ [cytoplasm] + L-Serine [cytoplasm]

101. Shikimate transport (SKMt)
   H+ [extracellular] + Shikimate [extracellular] -> H+ [cytoplasm] + Shikimate [cytoplasm]

102. sulfite transport via diffusion (SO3tex)
   Sulfite [cytoplasm] -> Sulfite [extracellular]
   Genes: COBRAProtein529

103. sulfate transport in/out via sodium symport (SO4t4)
   Sodium [extracellular] + Sulfate [extracellular] <-> Sodium [cytoplasm] + Sulfate [cytoplasm]

104. spermidine transport via ABC system (SPMDabc), EC 3.6.3.31
   ATP [cytoplasm] + H2O [cytoplasm] + Spermidine [extracellular] -> ADP [cytoplasm] + H+ [cytoplasm] + Phosphate [cytoplasm] + Spermidine [cytoplasm]
   Genes: COBRAProtein499 and COBRAProtein500 and COBRAProtein501 and COBRAProtein502

105. succinate transporter in/out via proton symport (SUCCt6)
   H+ [extracellular] + Succinate [extracellular] <-> H+ [cytoplasm] + Succinate [cytoplasm]

106. sucrose transport via PEP:Pyr PTS (SUCpts), EC 2.7.1.69
   Phosphoenolpyruvate [cytoplasm] + Sucrose [extracellular] -> Pyruvate [cytoplasm] + Sucrose 6-phosphate [cytoplasm]
   Genes: COBRAProtein531 and COBRAProtein50 and COBRAProtein49

107. thiamine transport via ABC system (THMabc)
   ATP [cytoplasm] + H2O [cytoplasm] + Thiamin [extracellular] -> ADP [cytoplasm] + H+ [cytoplasm] + Phosphate [cytoplasm] + Thiamin [cytoplasm]
   Genes: COBRAProtein536

108. thymidine transport in via proton symport (THMDt2)
   H+ [extracellular] + Thymidine [extracellular] -> H+ [cytoplasm] + Thymidine [cytoplasm]

109. L-threonine transport in via proton symport (THRt6)
   H+ [extracellular] + L-Threonine [extracellular] <-> H+ [cytoplasm] + L-Threonine [cytoplasm]

110. trehalose transport via PEP:Pyr PTS (TREpts), EC 2.7.1.69
   Phosphoenolpyruvate [cytoplasm] + Trehalose [extracellular] -> Pyruvate [cytoplasm] + alpha,alpha'-Trehalose 6-phosphate [cytoplasm]
   Genes: COBRAProtein544 and COBRAProtein50 and COBRAProtein49

111. L-tryptophan transport in/out via proton symport (TRPt6)
   H+ [extracellular] + L-Tryptophan [extracellular] <-> H+ [cytoplasm] + L-Tryptophan [cytoplasm]

112. L-tyrosine transport in/out via proton symport (TYRt6)
   H+ [extracellular] + L-Tyrosine [extracellular] <-> H+ [cytoplasm] + L-Tyrosine [cytoplasm]

113. uracil transport in via proton symport (URAt2)
   H+ [extracellular] + Uracil [extracellular] -> H+ [cytoplasm] + Uracil [cytoplasm]
   Genes: COBRAProtein567

114. L-valine transport via ABC system (VALabc)
   ATP [cytoplasm] + H2O [cytoplasm] + L-Valine [extracellular] -> ADP [cytoplasm] + H+ [cytoplasm] + Phosphate [cytoplasm] + L-Valine [cytoplasm]

115. L-valine transport in/out via proton symport (VALt6)
   H+ [extracellular] + L-Valine [extracellular] <-> H+ [cytoplasm] + L-Valine [cytoplasm]
   Genes: COBRAProtein357

116. xanthine transport in via proton symport (XANt2)
   H+ [extracellular] + Xanthine [extracellular] -> H+ [cytoplasm] + Xanthine [cytoplasm]
   Genes: COBRAProtein570

117. zinc transport in via ABC system (ZN2abc2)
   ATP [cytoplasm] + H2O [cytoplasm] + Zinc [extracellular] -> ADP [cytoplasm] + H+ [cytoplasm] + Phosphate [cytoplasm] + Zinc [cytoplasm]
   Genes: COBRAProtein572

118. protein-Npi-phosphohistidine-sugar phosphotransferase (ASCBPTSTr), EC 2.7.1.69
   L-Ascorbate [extracellular] + Phosphoenolpyruvate [cytoplasm] -> L-ascorbate-6-phosphate [cytoplasm] + Pyruvate [cytoplasm]
   Genes: COBRAProtein574

119. L-arginine transport via ABC system (ARGabc), EC 3.6.3.21
   L-Arginine [extracellular] + ATP [cytoplasm] + H2O [cytoplasm] -> ADP [cytoplasm] + L-Arginine [cytoplasm] + H+ [cytoplasm] + Phosphate [cytoplasm]
   Genes: COBRAProtein578 and COBRAProtein293 and COBRAProtein577

120. D-methionine ABC transporter ATPase (METDabc)
   ATP [cytoplasm] + H2O [cytoplasm] + D_Methionine [extracellular] -> ADP [cytoplasm] + H+ [cytoplasm] + D-Methionine [cytoplasm] + Phosphate [cytoplasm]
   Genes: COBRAProtein584 and COBRAProtein583 and COBRAProtein582

121. arabinose ABC transporter permease (ARABabc)
   L-Arabinose [extracellular] + ATP [cytoplasm] + H2O [cytoplasm] -> ADP [cytoplasm] + L-Arabinose [cytoplasm] + H+ [cytoplasm] + Phosphate [cytoplasm]
   Genes: COBRAProtein600

122. vitamin C permease (ASCBt2)
   L-Ascorbate [extracellular] + H+ [extracellular] -> L-Ascorbate [cytoplasm] + H+ [cytoplasm]
   Genes: COBRAProtein336

123. Cyanate permease (CYANTt)
   Cyanate [extracellular] -> Cyanate [cytoplasm] + H+ [cytoplasm]
   Genes: COBRAProtein601

124. Cobalt transport via ABC system (Coabc)
   CO2 [extracellular] + ATP [cytoplasm] + H2O [cytoplasm] -> CO2 [cytoplasm] + ADP [cytoplasm] + H+ [cytoplasm] + Phosphate [cytoplasm]
   Genes: (COBRAProtein605 and COBRAProtein606 and COBRAProtein607) or (COBRAProtein604 and COBRAProtein603) or COBRAProtein608

125. Co cation transporter (Cot)
   CO2 [extracellular] -> CO2 [cytoplasm]
   Genes: COBRAProtein610 or COBRAProtein609

126. Fructose permease (FRUt2)
   D-Fructose [extracellular] + H+ [extracellular] -> D-Fructose [cytoplasm] + H+ [cytoplasm]
   Genes: COBRAProtein100

127. D-glucose permease (GLCt2)
   D-Glucose [extracellular] + H+ [extracellular] -> D-Glucose [cytoplasm] + H+ [cytoplasm]
   Genes: COBRAProtein613

128. glycerol uptake facilitator related permease (GLYCt2)
   Glycerol [extracellular] + H+ [extracellular] -> Glycerol [cytoplasm] + H+ [cytoplasm]
   Genes: COBRAProtein186

129. ABC transporter of hydrogen carbonate (HCO3abc)
   ATP [cytoplasm] + H2O [cytoplasm] + Bicarbonate [extracellular] -> ADP [cytoplasm] + H+ [cytoplasm] + Bicarbonate [cytoplasm] + Phosphate [cytoplasm]
   Genes: COBRAProtein422 and COBRAProtein617 and COBRAProtein618

130. Na+/malate symporter (MALt4)
   L-Malate [extracellular] + Sodium [extracellular] -> L-Malate [cytoplasm] + Sodium [cytoplasm]
   Genes: COBRAProtein382

131. Molybdenum transport via ABC system (Moabc)
   Molybdenum [extracellular] + ATP [cytoplasm] + H2O [cytoplasm] -> Molybdenum [cytoplasm] + ADP [cytoplasm] + H+ [cytoplasm] + Phosphate [cytoplasm]
   Genes: COBRAProtein621 and COBRAProtein604 and COBRAProtein603

132. ammonia permease (NH4t2)
   H+ [extracellular] + Ammonium [extracellular] -> H+ [cytoplasm] + Ammonium [cytoplasm]
   Genes: COBRAProtein419

133. Nicotinamide mononucleotide transporter (NMNt)
   NMN [extracellular] -> NMN [cytoplasm]
   Genes: COBRAProtein622

134. Nickel transport via ABC system (Niabc)
   Nickel [extracellular] + ATP [cytoplasm] + H2O [cytoplasm] -> Nickel [cytoplasm] + ADP [cytoplasm] + H+ [cytoplasm] + Phosphate [cytoplasm]
   Genes: COBRAProtein623 or (COBRAProtein621 and COBRAProtein604 and COBRAProtein603)

135. ABC transporter of L-proline (PROabc)
   ATP [cytoplasm] + H2O [cytoplasm] + L-Proline [extracellular] -> ADP [cytoplasm] + H+ [cytoplasm] + Phosphate [cytoplasm] + L-Proline [cytoplasm]
   Genes: COBRAProtein624

136. ribose ABC transporter permease (RIBabc), EC 3.6.3.17
   ATP [cytoplasm] + H2O [cytoplasm] + D-Ribose [extracellular] -> ADP [cytoplasm] + H+ [cytoplasm] + Phosphate [cytoplasm] + D-Ribose [cytoplasm]
   Genes: COBRAProtein600

137. xylose ABC transporter permease (XYLabc)
   ATP [cytoplasm] + H2O [cytoplasm] + D-Xylose [extracellular] -> ADP [cytoplasm] + H+ [cytoplasm] + Phosphate [cytoplasm] + D-Xylose [cytoplasm]
   Genes: COBRAProtein629

138. D-xylose proton-symporter (XYLt2)
   H+ [extracellular] + D-Xylose [extracellular] -> H+ [cytoplasm] + D-Xylose [cytoplasm]
   Genes: COBRAProtein100 or COBRAProtein630

139. Zn cation transporter (Znt)
   Zinc [extracellular] -> Zinc [cytoplasm]
   Genes: COBRAProtein610

140. 2-Aminoethyl phosphonate (AEP) transport via ABC system (AEPabc)
   (2-Aminoethyl)phosphonate [extracellular] + ATP [cytoplasm] + H2O [cytoplasm] -> (2-Aminoethyl)phosphonate [cytoplasm] + ADP [cytoplasm] + H+ [cytoplasm] + Phosphate [cytoplasm]
   Genes: COBRAProtein297

141. cobalt Co2 transport via diffusion (Cot2)
   CO2 [cytoplasm] <-> CO2 [extracellular]
   Genes: COBRAProtein609

142. Potassium transport (Kt2)
   Potassium [extracellular] <-> Potassium [cytoplasm]
   Genes: COBRAProtein649

143. manganese transport in via proton symport (MNt6)
   H+ [extracellular] + Mn2+ [extracellular] -> H+ [cytoplasm] + Mn2+ [cytoplasm]
   Genes: COBRAProtein650

144. Lactose transport via PEP:Pyr PTS (LACpts), EC 2.7.1.69
   Lactose [extracellular] + Phosphoenolpyruvate [cytoplasm] -> Lactose-6-phosphate [cytoplasm] + Pyruvate [cytoplasm]
   Genes: (COBRAProtein136 or COBRAProtein140 or COBRAProtein141 or COBRAProtein143 or COBRAProtein146) and COBRAProtein667 and COBRAProtein666 and COBRAProtein50 and COBRAProtein49

145. Propionate transport, diffusion (PPAtr)
   Propionate (n-C3:0) [cytoplasm] <-> Propionate (n-C3:0) [extracellular]

146. H2O2 diffusion, extracellular (H2O2t)
   Hydrogen peroxide [extracellular] <-> Hydrogen peroxide [cytoplasm]

147. Stachyose transport (STYSEt2)
   H+ [extracellular] + Stachyose [extracellular] -> H+ [cytoplasm] + Stachyose [cytoplasm]

148. Galactose transport (GALt2)
   D-Galactose [extracellular] + H+ [extracellular] -> D-Galactose [cytoplasm] + H+ [cytoplasm]

149. Galactosylglycerol transport (GGLt2)
   Galactosylglycerol [extracellular] + H+ [extracellular] -> Galactosylglycerol [cytoplasm] + H+ [cytoplasm]

150. Galactosylinositol transport (1DGALIt2)
   1 alpha D Galactosyl myo inositol [extracellular] + H+ [extracellular] -> 1 alpha D Galactosyl myo inositol [cytoplasm] + H+ [cytoplasm]

151. Epimelibiose transport (EPMt2)
   Epimelibiose [extracellular] + H+ [extracellular] -> Epimelibiose [cytoplasm] + H+ [cytoplasm]

152. N-acetylmuramate transport via PEP:Pyr PTS (ACMUMpts), EC 2.7.1.69
   N-Acetylmuramate [extracellular] + Phosphoenolpyruvate [cytoplasm] -> N-Acetylmuramic acid 6-phosphate [cytoplasm] + Pyruvate [cytoplasm]

153. Starch transport via ABC system (STRCHabc)
   ATP [cytoplasm] + H2O [cytoplasm] + strch [extracellular] -> ADP [cytoplasm] + Phosphate [cytoplasm] + strch [cytoplasm]
   Genes: COBRAProtein677

154. Maltose transport via ABC system (MALTabc), EC 3.6.3.19
   ATP [cytoplasm] + H2O [cytoplasm] + Maltose [extracellular] -> ADP [cytoplasm] + Maltose [cytoplasm] + Phosphate [cytoplasm]
   Genes: COBRAProtein677

155. Kestose transport via PTS system (KESTOpts), EC 2.7.1.69
   Kestose (2 fru, 1 glc inulin-type fructo-oligosaccharide) [extracellular] + Phosphoenolpyruvate [cytoplasm] -> Kestose 6 phosphate [cytoplasm] + Pyruvate [cytoplasm]
   Genes: (COBRAProtein50 and COBRAProtein49) or (COBRAProtein531 and COBRAProtein50 and COBRAProtein49) or (COBRAProtein50 and COBRAProtein49)

156. methanethiol diffusion (CH4St)
   Methanethiol [cytoplasm] <-> Methanethiol [extracellular]

157. Glycoaldehydye reversible transport (GCALDt)
   Glycolaldehyde [cytoplasm] <-> Glycolaldehyde [extracellular]

158. Mannitol transport, diffusion (MNLt)
   D-Mannitol [cytoplasm] -> D-Mannitol [extracellular]

159. mannitol transport via PEP:Pyr PTS (MNLpts), EC 2.7.1.69
   D-Mannitol [extracellular] + Phosphoenolpyruvate [cytoplasm] -> D-Mannitol 1-phosphate [cytoplasm] + Pyruvate [cytoplasm]
   Genes: COBRAProtein404 and (COBRAProtein405 or COBRAProtein403) and COBRAProtein50 and COBRAProtein49

160. Na+/xyloside symporter related transporter (XYLSDt4)
   Sodium [extracellular] + xyloside [extracellular] -> Sodium [cytoplasm] + xyloside [cytoplasm]

161. D-gluconate transport via proton symport (GALCTNt2)
   D-Galactonate [extracellular] + H+ [extracellular] <-> D-Galactonate [cytoplasm] + H+ [cytoplasm]
   Genes: COBRAProtein284

162. Raffinose transport in via symport (RAFFINt2)
   H+ [extracellular] + Raffinose [extracellular] -> H+ [cytoplasm] + Raffinose [cytoplasm]

163. Mannotriose transport in via symport (MANNTRIt2)
   H+ [extracellular] + Mannotriose (beta-1,4) [extracellular] -> H+ [cytoplasm] + Mannotriose (beta-1,4) [cytoplasm]

164. Mg cation transporter (MGt)
   Magnesium [extracellular] -> Magnesium [cytoplasm]
   Genes: COBRAProtein610 or COBRAProtein609

165. Magnesium transport (MGt2)
   Magnesium [cytoplasm] <-> Magnesium [extracellular]
   Genes: COBRAProtein609